EC 2.5.1.43: nicotianamine synthase (BRENDA) (part 2 of 3)
Reaction: 3 S-adenosyl-L-methionine = 3 S-methyl-5'-thioadenosine + nicotianamine

Expression (continued):
- up-regulated (the expression of TaNAS1 and TaNAS2 are rapidly upregulated by increasing N supplied level in roots and leaves); Triticum aestivum [Zhao 2019]

Localisation:
- chloroplast (the sequence contains a chloroplast transit peptide); Zea mays [Zhou 2013]
- membrane (isozyme MxNAS2 is preferentially localized in vesicles and cytoplasmic membrane); Malus baccata [Yang 2015]
- mitochondrion (the sequence contains a mitochondrial targeting peptide); Zea mays [Zhou 2013]
- secretory vesicle; Zea mays [Zhou 2013]
- vesicle; Oryza sativa [Nozoye 2014a]
- vesicle (isozyme MxNAS2 is preferentially localized in vesicles and cytoplasmic membrane); Malus baccata [Yang 2015]
- vesicle (model for OsNAS2-localized vesicles in Oryza sativa); Oryza sativa [Nozoye 2014b]

Source tissue:
- isozyme issue expression patterns, overview. No ZmNAS1;1 expression in shoots; Zea mays [Nozoye 2014b]
- isozyme tissue expression patterns, overview; Zea mays [Nozoye 2014b]
- isozyme tissue expression patterns, overview. No ZmNAS1;2 expression in shoots; Zea mays [Nozoye 2014b]
- the ZmNAS genes show differential, organ-specific expression patterns in the maize developmental steps, RT-PCR expression analysis, overview; Zea mays [Zhou 2013]
- anther (TaNAS1-A and TaNAS8-U show ubiquitous expression profiles of the TaNAS genes with expression detected in most tissue types and developmental stages); Triticum aestivum [Bonneau 2016]
- anther (the TaNAS7-A2 gene displays highly anther-specific expression with approximately 100fold higher expression in anther tissue relative to all other organs); Triticum aestivum [Bonneau 2016]
- axillary meristem; Zea mays [Nozoye 2014b]
- bract (TaNAS1-A and TaNAS8-U show ubiquitous expression profiles of the TaNAS genes with expression detected in most tissue types and developmental stages); Triticum aestivum [Bonneau 2016]
- carpel (TaNAS1-A and TaNAS8-U show ubiquitous expression profiles of the TaNAS genes with expression detected in most tissue types and developmental stages); Triticum aestivum [Bonneau 2016]
- caryopsis (TaNAS1-A and TaNAS8-U show ubiquitous expression profiles of the TaNAS genes with expression detected in most tissue types and developmental stages); Triticum aestivum [Bonneau 2016]
- caryopsis (TaNAS2-D2 is not only highly expressed in young root tissues but also in seedling leaf and reproductive organs with highest expression in the caryopsis tissue 3-5 days after pollination); Triticum aestivum [Bonneau 2016]
- coleoptile (TaNAS1-A and TaNAS8-U show ubiquitous expression profiles of the TaNAS genes with expression detected in most tissue types and developmental stages); Triticum aestivum [Bonneau 2016]
- cotyledon; Lotus japonicus [Hakoyama 2009]
- cotyledon (TaNAS2-D2 is not only highly expressed in young root tissues but also in seedling leaf and reproductive organs with highest expression in the caryopsis tissue 3-5 days after pollination); Triticum aestivum [Bonneau 2016]
- embryo (TaNAS1-A and TaNAS8-U show ubiquitous expression profiles of the TaNAS genes with expression detected in most tissue types and developmental stages); Triticum aestivum [Bonneau 2016]
- epidermis (OsNAS3 is widely expressed in roots, especially in vascular bundle, epidermis, exodermis, stem, and old leaf tissues under Fe excess compared to control plants); Oryza sativa [Aung 2019]
- epidermis (of roots); Zea mays [Nozoye 2014b]
- exodermis (OsNAS3 is widely expressed in roots, especially in vascular bundle, epidermis, exodermis, stem, and old leaf tissues under Fe excess compared to control plants); Oryza sativa [Aung 2019]
- inflorescence (immature inflorescence. TaNAS1-A and TaNAS8-U show ubiquitous expression profiles of the TaNAS genes with expression detected in most tissue types and developmental stages); Triticum aestivum [Bonneau 2016]
- leaf; Arabidopsis thaliana, Lotus japonicus, Malus baccata [Klatte 2009, Hakoyama 2009, Yang 2015]
- leaf (OsNAS1 and OsNAS2 transcripts are not detected in Fe-sufficient roots, OsNAS3 transcript is present, expression is suppressed in response to Fe deficiency. In Fe-deficient plants, OsNAS1 and OsNAS2 are expressed in the vascular bundles of green leafes showing severe chlorosis. OsNAS3 expression is restricted to companion cells of leaves irrespective of Fe status); Oryza sativa [Inoue 2003]
- leaf (OsNAS3 is widely expressed in roots, especially in vascular bundle, epidermis, exodermis, stem, and old leaf tissues under Fe excess compared to control plants); Oryza sativa [Aung 2019]
- leaf (TaNAS4-D/TaNAS4-A genes and the homeologous clade II TaNAS9-A/TaNAS9-B/TaNAS9-D genes are most highly expressed in leaf tissues); Triticum aestivum [Bonneau 2016]
- leaf (ZmNAS3 is predominantly accumulated in leaves, expression in young leaves, mainly in the leaf primordia and mesophyll cells in young leaves); Zea mays [Nozoye 2014b]
- leaf (enzyme activity is not induced by Fe-deficiency); Nicotiana rustica, Nicotiana tabacum, Nicotiana plumbaginifolia, Nicotiana megalosiphon, Nicotiana debneyi [Higuchi 1995]
- leaf (primordia, low expression level); Zea mays [Nozoye 2014b]
- leaf (very low expression); Zea mays [Zhou 2013]
- mesophyll cell; Zea mays [Nozoye 2014b]
- phloem; Malus baccata [Yang 2015]
- radicle (TaNAS1-A and TaNAS8-U show ubiquitous expression profiles of the TaNAS genes with expression detected in most tissue types and developmental stages); Triticum aestivum [Bonneau 2016]
- radicle (the homeologous TaNAS3-A/TaNAS3-B genes as well as the TaNAS7-A1, TaNAS7-D and TaNAS2-D2 genes are most highly expressed in the embryonic radicle 2 days after sowing (DAS) and seedling root 10-12 DAS); Triticum aestivum [Bonneau 2016]
- root; Zea mays, Oryza sativa, Hordeum vulgare, Arabidopsis thaliana, Malus baccata [Higuchi 1996, Higuchi 2001a, Klatte 2009, Lee 2012, Lee 2011, Nozoye 2014a, Koen 2013, Nozoye 2014b, Yang 2015]
- root (Fe-deficient); Hordeum vulgare [Higuchi 1999]
- root (OsNAS1 and OsNAS2 transcripts are detected in Fe-sufficient roots, very low in roots of Fe-sufficient plants. OsNAS3 transcript is very low in roots of Fe-sufficients plants. OsNAS3 expression is induced in response to Fe deficiency. OsNAS1 and OsNAs2 are expressed in Fe-sufficient roots in companion cells and pericycle cells adjacent to the protoxylem. With Fe deficiency, OsNAS1 and OsNAS2 expression extends to all root cells along with an increase in phytosiderophore secretion. OsNAS3 expression is restricted to the pericycle and companion cells of the roots, irrespective of Fe status); Oryza sativa [Inoue 2003]
- root (OsNAS3 is widely expressed in roots, especially in vascular bundle, epidermis, exodermis, stem, and old leaf tissues under Fe excess compared to control plants); Oryza sativa [Aung 2019]
- root (TaNAS2-D2 is not only highly expressed in young root tissues but also in seedling leaf and reproductive organs with highest expression in the caryopsis tissue 3-5 days after pollination); Triticum aestivum [Bonneau 2016]
- root (cortex and stele, epidermis); Zea mays [Nozoye 2014b]
- root (enzyme activity is induced at the 3rd day after withholding Fe supply and decline within one day following the supply of Fe3+-epihydroxymugineic acid); Hordeum vulgare [Higuchi 1996]
- root (enzyme activity is not induced by Fe-deficiency); Nicotiana rustica, Nicotiana tabacum, Nicotiana plumbaginifolia, Nicotiana megalosiphon, Nicotiana debneyi [Higuchi 1995]
- root (exclusively); Zea mays [Zhou 2013]
- root (expression is very low); Arabidopsis thaliana [Klatte 2009]
- root (primary roots); Hordeum vulgare [Higuchi 1994]
- root (the enzyme is located in root vasculature); Medicago truncatula [Escudero 2019]
- root (under Fe-sufficient growth conditions, nicotianamine synthase TmNAS3 is expressed at a high level); Triticum monococcum subsp. monococcum [Du 2018]
- root (under Fe-sufficient growth conditions, nicotianamine synthase TmNAS7 is expressed at a high level); Triticum monococcum subsp. monococcum [Du 2018]
- root (very low expression); Zea mays [Zhou 2013]
- root nodule; Lotus japonicus [Hakoyama 2009]
- root nodule (the enzyme is located in all nodule tissues in the infection and fixation zones); Medicago truncatula [Escudero 2019]
- seed; Oryza sativa [Lee 2011]
- seed (developing); Zea mays [Nozoye 2014b]
- seedling; Zea mays, Malus baccata, Populus tremuloides [Zhou 2013, Yang 2015, Czajka 2018]
- seedling (expression of Fe homeostasis-related genes in wild-type and transgenic overexpressing seedlings, overview); Oryza sativa [Lee 2012]
- seedling (root and crown. TaNAS1-A and TaNAS8-U show ubiquitous expression profiles of the TaNAS genes with expression detected in most tissue types and developmental stages); Triticum aestivum [Bonneau 2016]
- shoot; Oryza sativa, Arabidopsis thaliana [Lee 2012, Koen 2013]
- shoot (low expression level, mainly in axillary meristems in shoot apices); Zea mays [Nozoye 2014b]
- shoot (nicotianamine synthase TmNAS3); Triticum monococcum subsp. monococcum [Du 2018]
- shoot (nicotianamine synthase TmNAS7); Triticum monococcum subsp. monococcum [Du 2018]
- stem; Lotus japonicus [Hakoyama 2009]
- stem (OsNAS3 is widely expressed in roots, especially in vascular bundle, epidermis, exodermis, stem, and old leaf tissues under Fe excess compared to control plants); Oryza sativa [Aung 2019]
- stem (very low expression); Zea mays [Zhou 2013]
- vascular bundle (OsNAS3 is widely expressed in roots, especially in vascular bundle, epidermis, exodermis, stem, and old leaf tissues under Fe excess compared to control plants); Oryza sativa [Aung 2019]
- xylem (low enzyme levels); Malus baccata [Yang 2015]

Post-translational modification:
- enzyme dimers are linked by at least one disulfide bridge; Methanothermobacter thermautotrophicus [Dreyfus 2008]
- modeling of posttranscriptional mRNA degradation and/or posttranslational protein degradation of isozyme OsNAS2; Oryza sativa [Nozoye 2014b]

Variants:
- Oryza sativa OSNAS3 knockout plants and mutant lines are created in which expression of OsNAS3 gene is increased by introducing 35S enhancer elements. Shoots and roots of the OsNAS3 activation-tagged plants (OsNAS3-D1) accumulated more Fe and Zn, seeds contained elevated amounts of Fe (2.9-fold), Zn (2.2-fold), and Cu (1.7-fold).; Oryza sativa [Lee 2009]
- breeding nas T-DNA insertion mutants leads to mutants without NAS activity (named nas4x-2, sterile, strongly chlorotic) and with reduced NAS activity especially during the reproductive phase (named nas4x-1, leaves, roots, and flowers with symptoms of iron deficiency); Arabidopsis thaliana [Klatte 2009]
- enhanced expression of OsNAS2 gene results in elevated nicotianamide levels, greater Zn accumulations, and improved plant tolerance to a Zn deficiency, the expression of Zn-uptake genes and those for the biosynthesis of phytosiderophores are increased in transgenic plants, phenotypes overview. In the endosperm, the OsNAS2 activation-tagged line contain up to 20fold more nicotianamide and 2.7fold more zinc; Oryza sativa [Lee 2011]
- generation of a mutant Salk 135507 carrying a T-DNA insertion in gene AtNAS4; Arabidopsis thaliana [Koen 2013]
- generation of transgenic Oryza sativa plants by expression of iron-inducible nicotianamine synthase for increasing the content of bioavailable iron in seeds. Enhanced expression leads to higher tolerance of Fe deficiency and better growth under elevated pH, the iron content is increased 3fold by activating the recombinant NAS, phenotypes, overview; Oryza sativa [Lee 2012]
- isozyme OsNAS2 mutated in the YXXphi motif, mutant m6-sGFP, is localized to the vesicles. These vesicles stuck together and are immobile. OsNAS2 mutated in the LL motif, mutant m7-sGFP, does not localize to these vesicles; Oryza sativa [Nozoye 2014b]
- mutant enzyme phenotype under both Fe-sufficient and -deficient conditions, overview; Oryza sativa [Nozoye 2014a]
- E81Q (mutant binds the substrate but not the product); Methanothermobacter thermautotrophicus [Dreyfus 2009]
- E81Q (site-directed mutagenesis, inactive mutant enzyme); Methanothermobacter thermautotrophicus [Dreyfus 2011]
- E81Q/Y107F (inactive mutant); Methanothermobacter thermautotrophicus [Dreyfus 2009]
- L115A/L116A (isozyme OsNAS2 mutated in the LL motif resulting in mutant m7-sGFP, which does not localize to the vesicles. Mutant m7sGFP does not show NAS enzyme activity); Oryza sativa [Nozoye 2014a]
- Y105A (isozyme OsNAS2 mutated in the YXXphi motif resulting in mutant m6-sGFP, which is localized to the vesicles. These vesicles stuck together and are immobile. Mutant m6-sGFP converts S-adenosyl methionine into nicotinamine in vitro); Oryza sativa [Nozoye 2014a]

Subunits:
- x * 30000, SDS-PAGE; Hordeum vulgare [Higuchi 1994]
- x * 35500, sequence calculation; Zea mays [Zhou 2013]
- x * 35570, sequence calculation; Zea mays [Zhou 2013]
- x * 35620, sequence calculation; Zea mays [Zhou 2013]
- x * 35680, sequence calculation; Zea mays [Zhou 2013]
- x * 36200, about, sequence calculation; Malus baccata [Yang 2015]
- x * 38190, sequence calculation; Zea mays [Zhou 2013]
- x * 38800, sequence calculation; Zea mays [Zhou 2013]
- x * 45320, sequence calculation; Zea mays [Zhou 2013]
- x * 65840, sequence calculation; Zea mays [Zhou 2013]
- x * 65940, sequence calculation; Zea mays [Zhou 2013]
- dimer (and monomer, 2 * 30000, SDS-PAGE, 2 * 3304, calculated, His-tagged protein); Methanothermobacter thermautotrophicus [Dreyfus 2008]
- monomer (and dimer, 1 * 30000, SDS-PAGE, 1 * 3304, calculated, His-tagged protein); Methanothermobacter thermautotrophicus [Dreyfus 2008]

Molecular weight:
- 30000 Da (and 60000, gel filtration); Methanothermobacter thermautotrophicus [Dreyfus 2008]
- 30000 Da (x * 30000, SDS-PAGE); Hordeum vulgare [Higuchi 1994]
- 35000 Da (gel filtration); Hordeum vulgare [Higuchi 1999]
- 35500 Da; Zea mays [Zhou 2013]
- 35570 Da; Zea mays [Zhou 2013]
- 35620 Da; Zea mays [Zhou 2013]
- 35680 Da; Zea mays [Zhou 2013]
- 36200 Da (x * 36200, about, sequence calculation); Malus baccata [Yang 2015]
- 38190 Da; Zea mays [Zhou 2013]
- 38800 Da; Zea mays [Zhou 2013]
- 40000-50000 Da (gel filtration); Hordeum vulgare [Higuchi 1994]
- 60000 Da (and 30000, gel filtration); Methanothermobacter thermautotrophicus [Dreyfus 2008]
- 65840 Da; Zea mays [Zhou 2013]

pH optimum:
- 9; Hordeum vulgare [Higuchi 1994]

pH range:
- 7.5-10 (pH 7.5: about 20% of maximal activity, pH 10.0: about 50% of maximal activity); Hordeum vulgare [Higuchi 1996]

pI:
- 5.18 (sequence calculation); Malus baccata [Yang 2015]
- 5.49 (sequence calculation); Zea mays [Zhou 2013]
- 5.68 (sequence calculation); Zea mays [Zhou 2013]
- 5.89 (sequence calculation); Zea mays [Zhou 2013]
- 5.99 (sequence calculation); Zea mays [Zhou 2013]
- 6.08 (sequence calculation); Zea mays [Zhou 2013]
- 6.09 (sequence calculation); Zea mays [Zhou 2013]
- 6.15 (sequence calculation); Zea mays [Zhou 2013]
- 6.22 (sequence calculation); Zea mays [Zhou 2013]

pH stability:
- 4 (overnight in 50 mM Tris, 1 mM EDTA, 3 mM dithiothreitol, pH 8.7 with HCl, 90% loss of activity); Hordeum vulgare [Higuchi 1994]
- 5.5 (overnight in 50 mM Tris, 1 mM EDTA, 3 mM dithiothreitol, pH 8.7 with HCl, 80% loss of activity); Hordeum vulgare [Higuchi 1994]
- 7 (activity is almost completely recovered after overnight exposure in 50 mM Tris, 1 mM EDTA, 3 mM dithiothreitol, pH 8.7 with HCl); Hordeum vulgare [Higuchi 1994]

Stability:
- thiol proteases such as papain might digest nicotianamide synthase in crude extracts; Hordeum vulgare [Higuchi 1996]

Storage:
- 4°C, in 50 mM Tris, 1 mM EDTA, 3 mM dithiothreitol, pH 8.7 with HCl, stable for about 1 week; Hordeum vulgare [Higuchi 1994]

Crystal structure:
- at 20°C using the hanging drop vapor diffusion method; Methanothermobacter thermautotrophicus [Dreyfus 2009]
- diffraction to 1.7 A resolution, space group P212121; Methanothermobacter thermautotrophicus [Dreyfus 2008]
- purified NAS mutant E81Q complexed with both substrates, S-adenosyl-L-methionine and/or glutamate, or with reaction intermediate N-(3-amino-3-carboxypropyl)glutamic acid, X-ray diffraction structure determination and analysis; Methanothermobacter thermautotrophicus [Dreyfus 2011]

Cloning:
- analysis of upstream region of nicotianamide synthase gene from Arabidopsis thaliana: presence of putative ERE-like sequence Arabidopsis thaliana; Arabidopsis thaliana [Suzuki 2001]
- complementation of the Lycopersicon esculentum mutant chloronerva that is free of nicotinamine due to a defect in nicotinamide synthase; Hordeum vulgare [Schmiedeberg 2003]
- expressed in Lolium perenne after particle bombardment transformation; Hordeum vulgare [Zhang 2008]
- expressed in Nicotiana tabacum; Arabidopsis thaliana [Douchkov 2005]
- expressed in Nicotiana tabacum, expression is highly induced by Fe-deficiency in roots; Hordeum vulgare [Ito 2009]
- expressed in Nicotiana tabacum, expression is highly induced by Fe-deficiency in roots and in leaves; Oryza sativa [Ito 2009]
- expressed in Oryza sativa cv. Tsukinohikari under control of the pGluB-1 promoter after transformation with Agrobacterium tumefaciens; Arabidopsis thaliana [Wirth 2009]
- expressed in Oryza sativa ssp. japonica cv. Taipei 309 under control of the 35S promoter from cauliflower mosaic virus after transformation by Agrobacterium tumefaciens; Hordeum vulgare [Usuda 2009]
- expressed in Saccharomyces cerevisiae; Lotus japonicus [Hakoyama 2009]
- expressed in Schizosaccharomyces pombe zhf cells; Neurospora crassa [Trampczynska 2006]
- expression in Escherichia coli; Hordeum vulgare, Methanothermobacter thermautotrophicus [Higuchi 1999, Dreyfus 2008]
- expression of a barley HvNAS1 nicotinamine synthase gene promoter-gus fusion gene in transgenic tobacco is induced by Fe-deficiency in root; Hordeum vulgare [Higuchi 2001b]
- expression of nicotianamine synthase in Oryza sativa seeds under the control of the maize ubiquitin promoter; Oryza sativa [Lee 2012]
- gene AtNAS4, overexpression of AtNAS4 both in the Salk 135507 mutant and the wild-type genetic backgrounds; Arabidopsis thaliana [Koen 2013]
- gene MxNAS2, DNA and amino acid sequence determination and analysis, sequence comparisons and phylogenetic analysis, real-time PCR expression analysis, recombinant expression in transgenic Nicotiana tabacum cv. Xanthi under control of the CaMV 35S promoter, recombinant isozyme MxNAS2 promotes the synthesis of NAS and increases nicotinamine and chlorophyll contents in the tobacco cells. Overexpression of MxNAS2 improves the tolerance to Fe stress in transgenic tobacco, but leads to delayed flowering. Higher levels of MxNAS2 expression in transgenic tobacco contribute to misshapen flowers and increased levels of Fe, Mn, Cu and Zn in leaf and flower. A MxNAS2-GFP fusion protein is targeted into vesicles and cytoplasmic membrane; Malus baccata [Yang 2015]
- gene OsNAS2, overexpresion in Oryza sativa plants; Oryza sativa [Lee 2011]
- gene OsNAS2, recombinant expression of GFP-tagged isozyme NAS2 in transgenic Oryza sativa plants under the control of its own promoter. The recombinant GFP-tagged enzyme moves moving dynamically within root cells, phhenotype, ooverview; Oryza sativa [Nozoye 2014a]
- gene ZmNAS1, promoter identification, genotyping and isozyme sequence comparisons, phylogenetic analysis, quantitative RT-PCR expression analysis; Zea mays [Zhou 2013]
- gene ZmNAS10, promoter identification, genotyping and isozyme sequence comparisons, phylogenetic analysis, quantitative RT-PCR expression analysis; Zea mays [Zhou 2013]
- gene ZmNAS1;1, located on chromosome 9, genotying and phylogenetic analysis, sequence comparisons, expression analysis; Zea mays [Nozoye 2014b]
- gene ZmNAS1;2, located on chromosome 9, genotying and phylogenetic analysis, sequence comparisons, expression analysis; Zea mays [Nozoye 2014b]
- gene ZmNAS2, promoter identification, genotyping and isozyme sequence comparisons, phylogenetic analysis, quantitative RT-PCR expression analysis; Zea mays [Zhou 2013]
- gene ZmNAS2;1, located on chromosome 1, genotying and phylogenetic analysis, sequence comparisons, expression analysis; Zea mays [Nozoye 2014b]
- gene ZmNAS2;2, located on chromosome 1, genotying and phylogenetic analysis, sequence comparisons, expression analysis; Zea mays [Nozoye 2014b]
- gene ZmNAS3, located on chromosome 1, genotying and phylogenetic analysis, sequence comparisons, expression analysis; Zea mays [Nozoye 2014b]
- gene ZmNAS3, promoter identification, genotyping and isozyme sequence comparisons, phylogenetic analysis, quantitative RT-PCR expression analysis, recombinant expression of C-terminally GFP-tagged ZmNAS3 in the cytoplasm of transgenic Arabidopsis leaf protoplasts; Zea mays [Zhou 2013]
- gene ZmNAS4, located on chromosome 5, genotying and phylogenetic analysis, sequence comparisons, expression analysis; Zea mays [Nozoye 2014b]
- gene ZmNAS4, promoter identification, genotyping and isozyme sequence comparisons, phylogenetic analysis, quantitative RT-PCR expression analysis; Zea mays [Zhou 2013]
- gene ZmNAS5, located on chromosome 7, genotying and phylogenetic analysis, sequence comparisons, expression analysis; Zea mays [Nozoye 2014b]
- gene ZmNAS5, promoter identification, genotyping and isozyme sequence comparisons, phylogenetic analysis, quantitative RT-PCR expression analysis; Zea mays [Zhou 2013]
- gene ZmNAS6, promoter identification, genotyping and isozyme sequence comparisons, phylogenetic analysis, quantitative RT-PCR expression analysis; Zea mays [Zhou 2013]
- gene ZmNAS6;1, located on chromosome 9, genotying and phylogenetic analysis, sequence comparisons, expression analysis; Zea mays [Nozoye 2014b]
- gene ZmNAS6;2, located on chromosome 9, genotying and phylogenetic analysis, sequence comparisons, expression analysis; Zea mays [Nozoye 2014b]
- gene ZmNAS7, promoter identification, genotyping and isozyme sequence comparisons, phylogenetic analysis, quantitative RT-PCR expression analysis; Zea mays [Zhou 2013]
- gene ZmNAS8, promoter identification, genotyping and isozyme sequence comparisons, phylogenetic analysis, quantitative RT-PCR expression analysis; Zea mays [Zhou 2013]
- gene ZmNAS9, promoter identification, genotyping and isozyme sequence comparisons, phylogenetic analysis, quantitative RT-PCR expression analysis; Zea mays [Zhou 2013]
- overexpressed as a C-terminal His tag protein in Escherichia coli BL21 (DE3); Methanothermobacter thermautotrophicus [Dreyfus 2009]
- recombinant expression of GFP-tagged isozyme OsNAS2 in Oryza sativa roots. OsNAS2-sGFP vesicles move dynamically in the cells. Fe homeostasis is disturbed in the GFP-tagged OsNAS2 plants, and these plants receive Fe-deficiency signals even under Fe-sufficient conditions, this is probably due to to the overproduction of deocxymugineic acid and nicotinamine, which increases the chelating capacity of Fe and disrupts an unknown Fe-sensing mechanism; Oryza sativa [Nozoye 2014b]
- sweet potato plants (Ipomoea batatas) expressing the nicotianamine synthase 1 (HvNAS1) gene under the control of CaMV 35S promoter are produced by Agrobacterium-mediated transformation; Hordeum vulgare [Nozoye 2017]
- three cDNA clones osnas1, asnas2 and osnas3 from Fe-deficient rotts and a genomic fragment containing both OsNAS1 and OsNAS2; Oryza sativa [Higuchi 2001a]
- three nicotianamine synthase genes: ZmNAS1, ZmNAS2 and ZmNAS3, fusion to the maltose-binding protein and production of the resulting fusion protein in Escherichia coli, ZmNAS1 and ZmNAS3 show nicotianamine synthase activity, ZmNAs2 does not; Zea mays [Mizuno 2003]
- transgenic Arabidopsis and tobacco plants constitutively overexpress the enzyme from Hordeum vulgare. Nicotianamine synthase overexpression results in increased biosynthesis of nicotianamine in transgenic plants, which conferrs enhanced tolerance of high levels of metals, particularly nickel, to plants. Promoter activities of four nicotianamine synthase genes in Arabidopsis are all increased in response to excess nickel, suggesting that nicotianamine plays an important role in the detoxification of nickel in plants. Transgenic tobacco plants with a high level of nicotianamine grew well in a nickel-enriched serpentine soil without developing any symptoms of nickel toxicity; Hordeum vulgare [Kim 2005]

References:
[Higuchi 1996] Higuchi, K.; Kanazawa, K.; Nishizawa, N.K.; Mori, S. The role of nicotianamine synthase in response to Fe nutrition status in Gramineae (1996), Plant Soil, 178, 171-177.
[Higuchi 1994] Higuchi, K.; Kanazawa, K.; Nishizawa, N.K.; Chino, M.; Mori, S. Purification and characterization of nicotianamine synthase from Fe-deficient barley roots (1994), Plant Soil, 165, 173-179.
[Higuchi 1995] Higuchi, K.; Nishizawa, N.K.; Yamaguchi, H.; Roemheld, V.; Marschner, H.; Mori, S. Response of nicotianamine synthase activity to Fe-deficiency in tobacco plants as compared with barley (1995), J. Exp. Bot., 46, 1061-1063.
[Higuchi 1999] Higuchi, K.; Suzuki, K.; Nakanishi, H.; Yamaguchi, H.; Nishizawa, N.K.; Mori, S. Cloning of nicotianamine synthase genes, novel genes involved in the biosynthesis of phytosiderophores (1999), Plant Physiol., 119, 471-479.
[Higuchi 2001a] Higuchi, K.; Watanabe, S.; Takahashi, M.; Kawasaki, S.; Nakanishi, H.; Nishizawa, N.K.; Mori, S. Nicotianamine synthase gene expression differs in barley and rice under Fe-deficient conditions (2001), Plant J., 25, 159-167.
[Mizuno 2003] Mizuno, D.; Higuchi, K.; Sakamoto, T.; Nakanishi, H.; Mori, S.; Nishizawa, N.K. Three nicotianamine synthase genes isolated from maize are differentially regulated by iron nutritional status (2003), Plant Physiol., 132, 1989-1997.
[Higuchi 2001b] Higuchi, K.; Tani, M.; Nakanishi, H.; Yoshiwara, T.; Goto, F.; Nishizawa, N.K.; Mori, S. The expression of a barley HvNAS1 nicotinamine synthase gene promoter-gus fusion gene in transgenic tobacco is induced by Fe-deficiency in root (2001), Biosci. Biotechnol. Biochem., 65, 1692-1696.
[Suzuki 2001] Suzuki, K.; Nakanishi, H.; Nishizawa, N.K.; Mori, S. Analysis of upstream region of nicotinamine synthase gene from Arabidopsis thaliana: presence of putative ERE-like sequence (2001), Biosci. Biotechnol. Biochem., 65, 2794-2797.
[Schmiedeberg 2003] Schmiedeberg, L.; Krueger, C.; Stephan, U.W.; Baeumlein, H.; Hell, R. Synthesis and proof-of-function of a [14C]-labelled form of the plant iron chelator nicotianamine using recombinant nicotianamine synthase from barley (2003), Physiol. Plant., 118, 430-438.
[Kim 2005] Kim, S.; Takahashi, M.; Higuchi, K.; Tsunoda, K.; Nakanishi, H.; Yoshimura, E.; Mori, S.; Nishizawa, N.K. Increased nicotianamine biosynthesis confers enhanced tolerance of high levels of metals, in particular nickel, to plants (2005), Plant Cell Physiol., 46, 1809-1818.
[Inoue 2003] Inoue, H.; Higuchi, K.; Takahashi, M.; Nakanishi, H.; Mori, S.; Nishizawa, N.K. Three rice nicotianamine synthase genes, OsNAS1, OsNAS2, and OsNAS3 are expressed in cells involved in long-distance transport of iron and differentially regulated by iron (2003), Plant J., 36, 366-381.
[Trampczynska 2006] Trampczynska, A.; Boettcher, C.; Clemens, S. The transition metal chelator nicotianamine is synthesized by filamentous fungi (2006), FEBS Lett., 580, 3173-3178.
[Douchkov 2005] Douchkov, D.; Gryczka, C.; Stephan, U.W.; Hell, R.; Baeumlein, H. Ectopic expression of nicotianamine synthase genes results in improved iron accumulation and increased nickel tolerance in transgenic tobacco (2005), Plant Cell Environ., 28, 365-374.
[Dreyfus 2008] Dreyfus, C.; Pignol, D.; Arnoux, P. Expression, purification, crystallization and preliminary X-ray analysis of an archaeal protein homologous to plant nicotianamine synthase (2008), Acta Crystallogr. Sect. F, 64, 933-935.
[Zhang 2008] Zhang, Z.; Zheng, Y. Overexpression of nicotianamine synthase (NAS) gene results in enhanced drought tolerance in perennial ryegrass (2008), Biotechnol. Biotechnol. Equip., 22, 938-941.
[Wirth 2009] Wirth, J.; Poletti, S.; Aeschlimann, B.; Yakandawala, N.; Drosse, B.; Osorio, S.; Tohge, T.; Fernie, A.R.; Guenther, D.; Gruissem, W.; Sautter, C. Rice endosperm iron biofortification by targeted and synergistic action of nicotianamine synthase and ferritin (2009), Plant Biotechnol. J., 7, 631-644.
[Usuda 2009] Usuda, K.; Wada, Y.; Ishimaru, Y.; Kobayashi, T.; Takahashi, M.; Nakanishi, H.; Nagato, Y.; Mori, S.; Nishizawa, N.K. Genetically engineered rice containing larger amounts of nicotianamine to enhance the antihypertensive effect (2009), Plant Biotechnol. J., 7, 87-95.
[Klatte 2009] Klatte, M.; Schuler, M.; Wirtz, M.; Fink-Straube, C.; Hell, R.; Bauer, P. The analysis of Arabidopsis nicotianamine synthase mutants reveals functions for nicotianamine in seed iron loading and iron deficiency responses (2009), Plant Physiol., 150, 257-271.
[Hakoyama 2009] Hakoyama, T.; Watanabe, H.; Tomita, J.; Yamamoto, A.; Sato, S.; Mori, Y.; Kouchi, H.; Suganuma, N. Nicotianamine synthase specifically expressed in root nodules of Lotus japonicus (2009), Planta, 230, 309-317.
[Dreyfus 2009] Dreyfus, C.; Lemaire, D.; Mari, S.; Pignol, D.; Arnoux, P. Crystallographic snapshots of iterative substrate translocations during nicotianamine synthesis in Archaea (2009), Proc. Natl. Acad. Sci. USA, 106, 16180-16184.
[Lee 2009] Lee, S.; Jeon, U.S.; Lee, S.J.; Kim, Y.K.; Persson, D.P.; Husted, S.; Schj?rring, J.K.; Kakei, Y.; Masuda, H.; Nishizawa, N.K.; An, G. Iron fortification of rice seeds through activation of the nicotianamine synthase gene (2009), Proc. Natl. Acad. Sci. USA, 106, 22014-22019.
[Ito 2009] Ito, S.; Inoue, H.; Kobayashi, T.; Yoshiba, M.; Mori, S.; Nishizawa, N.; Higuchi, K. Comparison of the functions of the barley nicotianamine synthase gene HvNAS1 and rice nicotianamine synthase gene OsNAS1 promoters in response to iron deficiency in transgenic tobacco (2009), Soil Sci. Plant Nutr., 55, 277-282.
[Dreyfus 2011] Dreyfus, C.; Larrouy, M.; Cavelier, F.; Martinez, J.; Pignol, D.; Arnoux, P. The crystallographic structure of thermoNicotianamine synthase with a synthetic reaction intermediate highlights the sequential processing mechanism (2011), Chem. Commun. (Camb. ), 47, 5825-5827.
[Lee 2012] Lee, S.; Kim, Y.S.; Jeon, U.S.; Kim, Y.K.; Schjoerring, J.K.; An, G. Activation of Rice nicotianamine synthase 2 (OsNAS2) enhances iron availability for biofortification (2012), Mol. Cells, 33, 269-275.
[Lee 2011] Lee, S.; Persson, D.P.; Hansen, T.H.; Husted, S.; Schjoerring, J.K.; Kim, Y.S.; Jeon, U.S.; Kim, Y.K.; Kakei, Y.; Masuda, H.; Nishizawa, N.K.; An, G. Bio-available zinc in rice seeds is increased by activation tagging of nicotianamine synthase (2011), Plant Biotechnol. J., 9, 865-873.
[Zhou 2013] Zhou, M.L.; Qi, L.P.; Pang, J.F.; Zhang, Q.; Lei, Z.; Tang, Y.X.; Zhu, X.M.; Shao, J.R.; Wu, Y.M. Nicotianamine synthase gene family as central components in heavy metal and phytohormone response in maize (2013), Funct. Integr. Genomics, 13, 229-239.
[Nozoye 2014a] Nozoye, T.; Nagasaka, S.; Bashir, K.; Takahashi, M.; Kobayashi, T.; Nakanishi, H.; Nishizawa, N.K. Nicotianamine synthase 2 localizes to the vesicles of iron-deficient rice roots, and its mutation in the YXXphi or LL motif causes the disruption of vesicle formation or movement in rice (2014), Plant J., 77, 246-260.
[Koen 2013] Koen, E.; Besson-Bard, A.; Duc, C.; Astier, J.; Gravot, A.; Richaud, P.; Lamotte, O.; Boucherez, J.; Gaymard, F.; Wendehenne, D. Arabidopsis thaliana nicotianamine synthase 4 is required for proper response to iron deficiency and to cadmium exposure (2013), Plant Sci., 209, 1-11.
[Nozoye 2014b] Nozoye, T.; Tsunoda, K.; Nagasaka, S.; Bashir, K.; Takahashi, M.; Kobayashi, T.; Nakanishi, H.; Nishizawa, N.K. Rice nicotianamine synthase localizes to particular vesicles for proper function (2014), Plant Signal. Behav., 9, e28660.
[Yang 2015] Yang, G.; Li, J.; Liu, W.; Yu, Z.; Shi, Y.; Lv, B.; Wang, B.; Han, D. Molecular cloning and characterization of MxNAS2, a gene encoding nicotianamine synthase in Malus xiaojinensis, with functions in tolerance to iron stress and misshapen flower in transgenic tobacco (2015), Sci. Hortic., 183, 77-86.
[Czajka 2018] Czajka, K.; Nkongolo, K. High level of nicotianamine synthase (NAS3) and natural resistance associated macrophage protein (NRAMP4) gene transcription induced by potassium nitrate in trembling aspen (Populus tremuloides) (2018), Am. J. Biochem. Biotechnol., 14, 183-190 .
[Escudero 2019] Escudero, V.; Abreu, I.; Del Sastre, E.; Tejada-Jimenez, M.; Larue, C.; Novoa-Aponte, L.; Castillo-Gonzalez, J.; Wen, J.; Mysore, K.S.; Abadia, J.; Argueello, J.M.; Castillo-Michel, H.; Alvarez-Fernandez, A.; Imperial, J.; Gonzalez-Guerrero, M. Nicotianamine synthase 2 is required for symbiotic nitrogen fixation in Medicago truncatula nodules (2019), Front. Plant Sci., 10, 1780 .
[Aung 2019] Aung, M.S.; Masuda, H.; Nozoye, T.; Kobayashi, T.; Jeon, J.S.; An, G.; Nishizawa, N.K. Nicotianamine synthesis by OsNAS3 is important for mitigating iron excess stress in rice (2019), Front. Plant Sci., 10, 660 .
[Du 2018] Du, X.; Wang, H.; He, J.; Zhu, B.; Guo, J.; Hou, W.; Weng, Q.; Zhang, X. Identification of nicotianamine synthase genes in Triticum monococcum and their expression under different Fe and Zn oncentrations (2018), Gene, 672, 1-7 .
[Zhao 2019] Zhao, R.; Qu, B.; Tong, Y.; Zou, C. Iron and zinc accumulation in winter wheat regulated by nicotinamine synthase responded to increasing nitrogen levels (2019), J. Plant Nutr., 42, 1624-1636 .
[Bonneau 2016] Bonneau, J.; Baumann, U.; Beasley, J.; Li, Y.; Johnson, A.A. Identification and molecular characterization of the nicotianamine synthase gene family in bread wheat (2016), Plant Biotechnol. J., 14, 2228-2239 .
[Nozoye 2017] Nozoye, T.; Otani, M.; Senoura, T.; Nakanishi, H.; Nishizawa, N. Overexpression of barley nicotianamine synthase 1 confers tolerance in the sweet potato to iron deficiency in calcareous soil (2017), Plant Soil, 418, 75-88 .